Organism: Homo sapiens

Complexes listed under this subunit:
- [this subunit] x2 [PDB; PDB:3e4e, PDB:3t3z, PDB:3koh, PDB:3lc4, PDB:3e6i, PDB:3gph]

Subunit: CYP2E1